SAICAR
Homo sapiens, Comparative Toxicogenomics Database, MeSH C020635

Interactions in context:
- Glucose deficiency promotes the reaction [SAICAR binds to and results in increased activity of PKM protein] (PMID 23086999)
